Relations of Homo sapiens SNORD69 in Comparative Toxicogenomics Database, through Pathway Commons

SNORD69 is affected by Lactic Acid [PMID 30851411]; versicolorin A [PMID 32106047].